prostaglandin E3
Cavia porcellus, Comparative Toxicogenomics Database, MeSH C033246

Interactions in context:
- prostaglandin E3 binds to and results in increased activity of AHR protein (PMID 11673847)
